3-oxo-5-beta-steroid 4-dehydrogenase (AKR1D1, UniProt P51857)

Organism: Homo sapiens
EC: 1.3.1.3

Function:
Efficiently catalyzes the reduction of progesterone, androstenedione, 17-alpha-hydroxyprogesterone and testosterone to 5-beta-reduced metabolites. The bile acid intermediates 7-alpha,12-alpha-dihydroxy-4-cholesten-3-one and 7-alpha-hydroxy-4-cholesten-3-one can also act as substrates.

Reactions catalysed:
5b-Dihydrotestosterone + NADP <=> Testosterone + NADPH + Hydrogen Ion
11b,21-Dihydroxy-3,20-oxo-5b-pregnan-18-al + NADP => Aldosterone + NADPH
17a,21-Dihydroxy-5b-pregnane-3,11,20-trione + NADP <=> Cortisone + NADPH + Hydrogen Ion
Dihydrocortisol + NADP <=> Cortisol + NADPH + Hydrogen Ion
Progesterone + NADPH + Hydrogen Ion <=> 5a-Pregnane-3,20-dione + NADP
7a-Hydroxy-cholestene-3-one + NADPH <= 7a-Hydroxy-5b-cholestan-3-one + NADP
7a,12a-Dihydroxy-cholestene-3-one + NADPH => 7a,12a-Dihydroxy-5b-cholestan-3-one + NADP
Androstenedione + NADPH + Hydrogen Ion => NADP + Etiocholanedione